EC 2.6.1.118: [amino group carrier protein]-gamma-(L-lysyl)-L-glutamate aminotransferase (BRENDA)
MetaCyc pathways: L-lysine biosynthesis V
BRENDA pathways: lysine metabolism

Protein:
- lysJ (Q93R93); Thermus thermophilus [Horie 2009, Miyazaki 2001]

Substrates and products:
- [carrier protein LysW]-C-terminal-N-(1-carboxy-5-oxopentan-1-yl)-L-glutamine + L-glutamate -> [carrier protein LysW]-C-terminal-gamma-(L-lysyl)-L-glutamate + 2-oxoglutarate; Thermus thermophilus [Horie 2009]
- [LysW]-aminoadipate 6-semialdehyde + L-glutamate -> ?; Thermus thermophilus [Miyazaki 2001]
- N2-acetyl-L-lysine + 2-oxoglutarate -> N2-acetyl-L-aminoadipate semialdehyde + L-glutamate (ping-pong bi-bi mechanism); Thermus thermophilus [Miyazaki 2001]
- N2-acetyl-L-ornithine + 2-oxoglutarate -> (2R)-2-acetamido-5-oxopentanoic acid + L-glutamate; Thermus thermophilus [Miyazaki 2001]

KM:
- 0.8 mM for N2-Acetyl-L-ornithine (pH 8.9, 45°C); Thermus thermophilus [Miyazaki 2001]
- 10 mM for N2-acetyl-L-lysine (pH 8.9, 45°C); Thermus thermophilus [Miyazaki 2001]

kcat:
- 0.8 s-1 for N2-acetyl-L-lysine (pH 8.9, 45°C); Thermus thermophilus [Miyazaki 2001]
- 1 s-1 for N2-Acetyl-L-ornithine (pH 8.9, 45°C); Thermus thermophilus [Miyazaki 2001]

kcat/KM:
- 0.0786 mM-1 s-1 for N2-acetyl-L-lysine (pH 8.9, 45°C); Thermus thermophilus [Miyazaki 2001]
- 1.266 mM-1 s-1 for N2-Acetyl-L-ornithine (pH 8.9, 45°C); Thermus thermophilus [Miyazaki 2001]

Function:
- physiological function (for the conversion of alpha-aminoadipate to lysine, the amino group of alpha-aminoadipate is modified by attachment to the gamma-carboxyl group of the C-terminal Glu54 of a small protein, LysW. The side chain of alpha-aminoadipate is converted to the lysyl side chain while still attached to LysW, and lysine is subsequently liberated from the LysW-lysine fusion); Thermus thermophilus [Horie 2009]
- physiological function (gene product is essential for lysine biosynthesis in Thermus thermophilus); Thermus thermophilus [Miyazaki 2001]

Subunits:
- dimer (2 * 43000, SDS-PAGE, 2 * 43503, calculated from sequence); Thermus thermophilus [Miyazaki 2001]

Molecular weight:
- 80000 Da (gel filtration); Thermus thermophilus [Miyazaki 2001]

Cloning:
- expression in Escherichia coli; Thermus thermophilus [Miyazaki 2001]

Purification:
- recombinant protein; Thermus thermophilus [Miyazaki 2001]

Names used:
- [LysW]-aminoadipate semialdehyde transaminase; Thermus thermophilus [Miyazaki 2001]
- lysJ; Thermus thermophilus [Miyazaki 2001]

References:
[Horie 2009] Horie, A.; Tomita, T.; Saiki, A.; Kono, H.; Taka, H.; Mineki, R.; Fujimura, T.; Nishiyama, C.; Kuzuyama, T.; Nishiyama, M. Discovery of proteinaceous N-modification in lysine biosynthesis of Thermus thermophilus (2009), Nat. Chem. Biol., 5, 673-679 .
[Miyazaki 2001] Miyazaki, J.; Kobashi, N.; Nishiyama, M.; Yamane, H. Functional and evolutionary relationship between arginine biosynthesis and prokaryotic lysine biosynthesis through alpha-aminoadipate (2001), J. Bacteriol., 183, 5067-5073 .